Organism: Shewanellaceae
Source: RegPrecise 3
Regulator type: Transcription factor
Regulation mode: repressor
Genomes: Shewanella sp MR-4 (2 genes); Shewanella sp MR-7 (2 genes); Shewanella sp ANA-3 (2 genes); Shewanella oneidensis MR-1 (2 genes); Shewanella frigidimarina NCIMB 400 (2 genes); Shewanella putrefaciens CN-32 (2 genes); Shewanella loihica PV-4 (2 genes); Shewanella baltica OS155 (2 genes); Shewanella amazonensis SB2B (2 genes); Shewanella sp W3-18-1 (2 genes)
Most common sites: ATTTTGAACGTTGTTTTTTAT, ATTTTGAACATTGTTTTTTAT, ATTTTGAACGTTGTTTTTTTA, ATTGTGAACGTTGTTTTTTAT, ATTGTGAACATTGTTTTTTAT, TTAATAAACAGTGTTTTTTAT

Regulated gene orthologs, most conserved first:
- SO0193 (fatty acid metabolism/phospholipid synthesis transcriptional regulator, TetR family): 10 of 10 genomes (Shewmr4_0172, Shewmr7_0167, Shewana3_0172, SO_0193, Sfri_0121, Sputcn32_3546, Shew_0132, Sbal_4185, Sama_0186, Sputw3181_3683)
- lplT (Lysophospholipid transporter LplT / 2-acylglycerophosphoethanolamine acyltransferase (EC 2.3.1.40) / Acyl-[acyl-carrier-protein] synthetase (EC 6.2.1.20)): 10 of 10 genomes (Shewmr4_0173, Shewmr7_0168, Shewana3_0173, SO_0194, Sfri_0122, Sputcn32_3545, Shew_0133, Sbal_4184, Sama_0187, Sputw3181_3682)

Regulog: SO0193 - Shewanellaceae
Biological process: Fatty acid metabolism
Regulator family: TetR
